L19_leader regulon
Streptococcus agalactiae 2603V/R, RegPrecise 3

Biological process: Ribosome biogenesis
Regulator family: RF00556
Regulog: L19_leader - Streptococcaceae
Regulator type: RNA regulatory element
Size: 1 genes in 1 operons
Method: comparative genomics reconstruction; positions are relative to the first gene's start codon

Regulated operons:
- rplS. Element: GGCTAATCCGCTGAG... at -52 (score 28.8). Genes: rplS (SAG0544): LSU ribosomal protein L19p.
